Pathway figure: RhoA GTPase Switch Controls Cx43-Hemichannel Activity through the Contractile System
Paper: RhoA GTPase Switch Controls Cx43-Hemichannel Activity through the Contractile System. Raf Ponsaerts, et al. PLoS One. 2012;7(7):e42074. PMC3408431, F8
Possible Homo sapiens genes, matched automatically to the figure's text: C3, RHOA, RHO

Caption: Thrombin-mediated activation of the cell-surface-expressed protease-activated receptor-1 (PAR-1) affects the MLC phosphorylation-state through multiple intracellular signaling pathways. The effector response of PAR-1 depends on the isoform of the G subunit (i.e. Gq/11 or G12/13) that is coupled to this G-protein-coupled receptor. These pathways include PKC-dependent signaling, IP-dependent rise and activation of the -sensitization pathway via RhoA-ROCK signaling. Enhanced MLC-phosphorylation leads to increased actomyosin II dependent contractility and subsequently inhibition of Cx43 hemichannel opening. The findings in this study described that RhoA activation is essential to cause contractility-induced inhibition of the Cx43 hemichannel. References, included in the figure within italic brackets, indicate in which study we provide the supporting experimental data.
